Type: peptide

Targets:
MCH1 receptor [MCHR1] (agonist, full agonist; pKi 10.1-10.4; human; PMID 11375253)
MCH1 receptor [Mchr1] (agonist, full agonist; pKi 10.1-10.3; rat; PMID 11561073)

Ligand: S36057